Graphic summary of the effects of autophagy on necrotic core formation mediated by mitochondria‐mediated macrophage apoptosis
Macrophage autophagy regulates mitochondria‐mediated apoptosis and inhibits necrotic core formation in vulnerable plaques. Qingqing Xiao, et al. J Cell Mol Med. 2020 Jan;24(1):260-275. PMC6933382, F7

Graphic summary of the effects of autophagy on necrotic core formation mediated by mitochondria‐mediated macrophage apoptosis. As shown in the graphic summary, 7‐KC impairs autophagy flux through mechanisms that might involve in lysosomal leakage or cholesterol crystal overloading. Meanwhile, 7‐KC leads to mitochondrial dysfunction, indicated by down‐regulated Δψm, excessive ROS generation and cytochrome c release, along with increased mitochondrial fragmentation. Increasing of ROS levels bring about activity of MAPK‐NF‐κB signalling pathway. Meanwhile, cytochrome c release activates caspase cascade pathway. All of these eventually cause macrophage apoptosis which promotes necrotic core formation in vulnerable plaques. Moreover, the activation of autophagy will lead to autophagosome and autolysosome formation, which inhibits mitochondrial dysfunction. Thus, autophagy protects against mitochondria‐mediated macrophage apoptosis and inhibits necrotic core formation in vulnerable plaques

Automatic matches of the figure's words to Homo sapiens gene names (unchecked): MAPK14, MAPK11, MAPK13, MAPK12, NFE2L2, NFE2L1, NFE2L3, LRPAP1, NFKB1, NFKB2, REL, RELA, RELB, SMC3, PARP1, PARP2, PARP3, TIPARP, PARP6, PARP8, PARP10, PARP15, PARP4, TNKS, PARP14, PARP16, PARP11, PARP12, TNKS2, PARP9, WT1
